An enzyme

## Reaction
  (S)-mandelate + acceptor = phenylglyoxylate + reduced acceptor

## Reactions in KEGG
  (S)-4-Hydroxymandelate + Acceptor <=> 4-Hydroxyphenylglyoxylate + Reduced acceptor (R04160)
  (S)-Mandelate + Acceptor <=> alpha-Oxo-benzeneacetic acid + Reduced acceptor (R03793)
  (S)-Mandelate + FMN <=> alpha-Oxo-benzeneacetic acid + Reduced FMN (R07664)

## Substrates
  (S)-mandelate; acceptor

## Products
  phenylglyoxylate; reduced acceptor

## Pathways
  Aminobenzoate degradation (map00627)
  Microbial metabolism in diverse environments (map01120)

This enzyme is (S)-mandelate dehydrogenase.
EC 1.1.99.31
Class: Oxidoreductases > Acting on the CH-OH group of donors > With unknown physiological acceptors
Systematic name: (S)-mandelate:acceptor 2-oxidoreductase
Also called: MDH (ambiguous)

## Comment
  This enzyme is a member of the FMN-dependent alpha-hydroxy-acid oxidase/dehydrogenase family [1]. While all enzymes of this family oxidize the (S)-enantiomer of an alpha-hydroxy acid to an alpha-oxo acid, the ultimate oxidant (oxygen, intramolecular heme or some other acceptor) depends on the particular enzyme. This enzyme transfers the electron pair from FMNH2 to a component of the electron transport chain, most probably ubiquinone [1,2]. It is part of a metabolic pathway in Pseudomonads that allows these organisms to utilize mandelic acid, derivatized from the common soil metabolite amygdalin, as the sole source of carbon and energy [2]. The enzyme has a large active-site pocket and preferentially binds substrates with longer sidechains, e.g. 2-hydroxyoctanoate rather than 2-hydroxybutyrate [1]. It also prefers substrates that, like (S)-mandelate, have beta unsaturation, e.g. (indol-3-yl)glycolate compared with (indol-3-yl)lactate [1]. Esters of mandelate, such as methyl (S)-mandelate, are also substrates [3].

## Orthologs
  (S)-mandelate dehydrogenase (mdlB, K15054)

## History
  EC 1.1.99.31 created 2006

## References
  Lehoux IE and Mitra B. (S)-Mandelate dehydrogenase from Pseudomonas putida: mechanistic studies with alternate substrates and pH and kinetic isotope effects. Biochemistry 38:5836-48 (1999) PMID:10231535
  Dewanti AR et al. Role of glycine 81 in (S)-mandelate dehydrogenase from Pseudomonas putida in substrate specificity and oxidase activity. Biochemistry 43:10692-700 (2004) PMID:15311930
  Dewanti AR et al. Esters of mandelic acid as substrates for (S)-mandelate dehydrogenase from Pseudomonas putida: implications for the reaction mechanism. Biochemistry 43:1883-90 (2004) PMID:14967029
